A drug

Properties
* Formula: C256H408N74O74S8
* Exact mass: 5958.8203
* Mol weight: 5962.97
* Type: Peptide
* Sequence: (Heavy chain) DSWMEEVIKL CGRELVRAQI AICGMSTWS (Light chain) QLYSALANKC CHVGCTKRSL ARFC (Disulfide bridge: H11-L11, H23-L24, L10-L15) (modified residues: L1:Q=L-pyroglutamic acid)

Efficacy
* Vasodilator, Relaxin receptor agonist

Targets
* RXFP1

Pathways of the targets
* Neuroactive ligand-receptor interaction (hsa04080)
* Relaxin signaling pathway (hsa04926)

This drug is Serelaxin (USAN/INN).
KEGG drug D10488
Also called: Serelaxin (genetical recombination) (JAN)

Classification
* Anatomical Therapeutic Chemical (ATC) classification > C CARDIOVASCULAR SYSTEM > C01 CARDIAC THERAPY > C01D VASODILATORS USED IN CARDIAC DISEASES > C01DX Other vasodilators used in cardiac diseases > C01DX21 Serelaxin
* Target-based classification of drugs > G Protein-coupled receptors > Rhodopsin family > Relaxin > RXFP1

Comment
* Recombinant human relaxin-2
* Treatment of acute heart failure
* ATC code: C01DX21

Cross-references
* CAS: 99489-94-8
* PubChem: 172232581
